Relations of Homo sapiens HACD2 in Recon X, through Pathway Commons
The pairs below are inferred automatically from reactions and complexes. Any citations are for those, not for the pair itself.

HACD2 catalyses a step that follows the step catalysed by GYG1 [PMID 8602861, 8661012, 9857012, 10395894, 10721716, 15238248 and 1 more]; GYG2 [PMID 8602861, 8661012, 9857012, 10395894, 10721716, 15238248 and 1 more]; GYS1 [PMID 8602861, 8661012, 9857012, 10395894, 10721716, 15238248 and 1 more]; GYS2 [PMID 8602861, 8661012, 9857012, 10395894, 10721716, 15238248 and 1 more].
HACD2 catalyses a step that precedes the step catalysed by ABCA1 [PMID 200, 8602861, 8661012, 10395894, 10574970, 10721716 and 4 more]; ACE2 [PMID 8602861, 8661012, 10395894, 10721716, 10969042, 11384769 and 2 more]; ACY1 [PMID 8602861, 8661012, 9518469, 10395894, 10721716, 15489334]; ACY3 [PMID 8252036, 8602861, 8661012, 10395894, 10721716, 10837925 and 1 more]; ADSS2 [PMID 1592113, 8602861, 8661012, 10395894, 10721716, 15489334]; ALDH1A3 [PMID 6884990, 8602861, 8661012, 10395894, 10721716, 12810727 and 1 more]; ALDH3A1 [PMID 6884990, 8602861, 8661012, 10395894, 10721716, 12810727 and 1 more]; ALDH3B1 [PMID 6884990, 8602861, 8661012, 10395894, 10721716, 12810727 and 1 more]; ALDH3B2 [PMID 6884990, 8602861, 8661012, 10395894, 10721716, 12810727 and 1 more]; ARG1 [PMID 1008818, 8602861, 8661012, 10395894, 10721716, 15489334]; ASL [PMID 3463959, 8602861, 8661012, 10395894, 10721716, 11747432 and 2 more]; ASNS [PMID 2564390, 2886907, 8602861, 8661012, 10395894, 10721716 and 1 more]; ATG9B [PMID 8602861, 8661012, 10395894, 10721716, 15489334, 18042542]; BAAT [PMID 8602861, 8661012, 10395894, 10721716, 11980911, 15489334]; BCAT1 [PMID 6933702, 8602861, 8661012, 9165094, 10395894, 10721716 and 1 more]; BCKDHB [PMID 8602861, 8661012, 10395894, 10721716, 15489334]; CAD [PMID 2565865, 6469715, 8602861, 8619816, 8661012, 10347152 and 3 more]; CDO1 [PMID 8602861, 8661012, 10395894, 10721716, 14514920, 15489334]; CNDP1 [PMID 4919261, 6993048, 8602861, 8661012, 10395894, 10721716 and 3 more]; CNDP2 [PMID 964683, 4074331, 4919261, 6993048, 8602861, 8661012 and 5 more]; CTPS2 [PMID 8602861, 8661012, 10395894, 10721716, 15489334]; DPEP1 [PMID 964683, 4074331, 8602861, 8661012, 10395894, 10721716 and 1 more]; ENPP1 [PMID 3741411, 6884990, 8602861, 8661012, 10395894, 10721716 and 5 more]; FAM227B [PMID 448355, 487087, 8602861, 8661012, 10395894, 10721716 and 1 more]; FPGS [PMID 8602861, 8661012, 10395894, 10721716, 10777604, 15489334].
HACD2 catalyses a step that precedes the step catalysed by GAD1 [PMID 1924293, 8088791, 8602861, 8661012, 10395894, 10721716 and 1 more]; GAD2 [PMID 1924293, 8088791, 8602861, 8661012, 10395894, 10721716 and 1 more]; GALK1 [PMID 448355, 487087, 8602861, 8661012, 10395894, 10721716 and 1 more]; GATM [PMID 8547310, 8602861, 8661012, 10395894, 10721716, 15489334]; GCLC [PMID 8602861, 8661012, 10395894, 10721716, 15489334]; GCLM [PMID 8602861, 8661012, 10395894, 10721716, 15489334]; GFPT1 [PMID 1460020, 8602861, 8661012, 10198162, 10395894, 10721716 and 2 more]; GFPT2 [PMID 1460020, 8602861, 8661012, 10198162, 10395894, 10721716 and 2 more]; GGT1 [PMID 8602861, 8661012, 10395894, 10721716, 15469854, 15489334]; GLUL [PMID 8602861, 8661012, 10395894, 10721716, 15489334]; GMPS [PMID 8602861, 8661012, 10395894, 10721716, 15489334]; GNMT [PMID 8602861, 8661012, 10395894, 10721716, 10843803, 11810299 and 1 more]; GOT1 [PMID 2225456, 3346220, 6930651, 7113743, 8602861, 8661012 and 4 more]; GPT [PMID 8602861, 8661012, 10395894, 10721716, 11863375, 15489334]; GPT2 [PMID 8602861, 8661012, 10395894, 10721716, 11863375, 15489334]; GSS [PMID 8602861, 8661012, 10395894, 10721716, 15489334]; HAL [PMID 8530107, 8602861, 8661012, 10395894, 10721716, 15489334]; HDC [PMID 8602861, 8661012, 10395894, 10721716, 14466899, 15489334]; HIBCH [PMID 1968061, 8602861, 8661012, 10395894, 10721716, 15489334]; KYAT1 [PMID 8602861, 8661012, 8908429, 10395894, 10559215, 10721716 and 2 more]; LAP3 [PMID 1908238, 1931152, 8602861, 8661012, 10395894, 10721716 and 1 more]; LGSN [PMID 8602861, 8661012, 10395894, 10721716, 15489334]; MAT1A [PMID 8602861, 8661012, 10395894, 10721716, 15489334]; MAT2A [PMID 8602861, 8661012, 10395894, 10721716, 15489334]; MAT2B [PMID 8602861, 8661012, 10395894, 10721716, 15489334].
HACD2 catalyses a step that precedes the step catalysed by NADSYN1 [PMID 8602861, 8661012, 10395894, 10721716, 15489334]; NME1 [PMID 1296212, 1968061, 3003500, 3511062, 4762917, 4797019 and 8 more]; NME1-NME2 [PMID 1296212, 1968061, 3003500, 3511062, 4762917, 4797019 and 8 more]; NME2 [PMID 1296212, 1968061, 3003500, 3511062, 4762917, 4797019 and 8 more]; NME3 [PMID 1296212, 1968061, 3003500, 3511062, 4762917, 4797019 and 8 more]; NME4 [PMID 1296212, 1968061, 3003500, 3511062, 4762917, 4797019 and 8 more]; NME5 [PMID 1296212, 1968061, 3003500, 3511062, 4762917, 4797019 and 8 more]; NME6 [PMID 1296212, 1968061, 3003500, 3511062, 4762917, 4797019 and 8 more]; NME7 [PMID 1296212, 1968061, 3003500, 3511062, 4762917, 4797019 and 8 more]; NOS3 [PMID 7545544, 7558036, 8602861, 8661012, 10395894, 10721716 and 2 more]; NUDT12 [PMID 3741411, 6884990, 8602861, 8661012, 10395894, 10721716 and 5 more]; OGDH [PMID 3298976, 4074362, 8602861, 8661012, 10395894, 10721716 and 1 more]; OGDHL [PMID 3298976, 4074362, 8602861, 8661012, 10395894, 10721716 and 1 more]; PAH [PMID 8602861, 8661012, 9450897, 10395894, 10721716, 10727395 and 1 more]; PAICS [PMID 8602861, 8661012, 10395894, 10721716, 15489334]; PEPD [PMID 2317925, 8602861, 8661012, 10395894, 10721716, 14580160 and 3 more]; PKLR [PMID 1296212, 1968061, 3003500, 3511062, 4762917, 4797019 and 8 more]; PKM [PMID 1296212, 1968061, 3003500, 3511062, 4762917, 4797019 and 8 more]; PLD2 [PMID 8602861, 8661012, 10395894, 10721716, 11182251, 15489334]; PLPBP [PMID 8602861, 8661012, 10395894, 10721716, 15489334]; PPAT [PMID 8106516, 8380692, 8602861, 8661012, 9108165, 10395894 and 2 more]; PPCS [PMID 8602861, 8661012, 10395894, 10721716, 15489334]; PRODH2 [PMID 8602861, 8661012, 10192398, 10395894, 10721716, 11458019 and 1 more]; PSAT1 [PMID 8602861, 8661012, 10395894, 10721716, 12633500, 15489334]; PTDSS1 [PMID 8602861, 8661012, 10395894, 10721716, 15489334].
HACD2 catalyses a step that precedes the step catalysed by PTDSS2 [PMID 8602861, 8661012, 10395894, 10721716, 15489334]; RPL36A [PMID 8602861, 8661012, 10395894, 10721716, 11923312, 12906824 and 2 more]; SDS [PMID 2674117, 8602861, 8661012, 10395894, 10721716, 12361482 and 1 more]; SHMT1 [PMID 8505317, 8602861, 8611185, 8661012, 9038835, 10395894 and 2 more]; SLC16A10 [PMID 8602861, 8661012, 10395894, 10721716, 11827462, 14624363 and 2 more]; SLC17A6 [PMID 8602861, 8661012, 10395894, 10721716, 11432869, 12811560 and 2 more]; SLC17A7 [PMID 8602861, 8661012, 10395894, 10721716, 11432869, 12811560 and 2 more]; SLC17A8 [PMID 8602861, 8661012, 10395894, 10721716, 11432869, 12811560 and 2 more]; SLC1A4 [PMID 8602861, 8661012, 10395894, 10721716, 11824937, 14502423 and 2 more]; SLC1A5 [PMID 8602861, 8661012, 10395894, 10721716, 14530974, 15489334]; SLC25A12 [PMID 8602861, 8661012, 10395894, 10721716, 14598172, 15489334]; SLC25A13 [PMID 8602861, 8661012, 10395894, 10721716, 14598172, 15489334]; SLC25A15 [PMID 8602861, 8661012, 10395894, 10721716, 14598172, 15489334]; SLC25A18 [PMID 8602861, 8661012, 10395894, 10721716, 14598172, 15489334]; SLC25A2 [PMID 8602861, 8661012, 10395894, 10721716, 14598172, 15489334]; SLC25A22 [PMID 8602861, 8661012, 10395894, 10721716, 14598172, 15489334]; SLC32A1 [PMID 8602861, 8661012, 10395894, 10721716, 12750892, 15383652 and 1 more]; SLC36A1 [PMID 8602861, 8661012, 10395894, 10721716, 11390972, 11959859 and 1 more]; SLC38A3 [PMID 8602861, 8661012, 10395894, 10721716, 10823827, 12845534 and 2 more]; SLC38A5 [PMID 8602861, 8661012, 10395894, 10721716, 10823827, 12845534 and 2 more]; SLC3A1 [PMID 8602861, 8661012, 10395894, 10721716, 10958334, 11546643 and 4 more]; SLC3A2 [PMID 200, 8602861, 8661012, 10395894, 10574970, 10721716 and 9 more]; SLC43A1 [PMID 8602861, 8661012, 10395894, 10721716, 12930836, 14624363 and 2 more]; SLC43A2 [PMID 8602861, 8661012, 10395894, 10721716, 11827462, 12930836 and 3 more]; SLC6A5 [PMID 8602861, 8661012, 10395894, 10721716, 12719981, 15489334].
HACD2 catalyses a step that precedes the step catalysed by SLC6A7 [PMID 8602861, 8661012, 10395894, 10721716, 12719981, 15489334]; SLC7A1 [PMID 8602861, 8661012, 10395894, 10721716, 12506130, 14770310 and 2 more]; SLC7A10 [PMID 8602861, 8661012, 10395894, 10721716, 10734121, 10863037 and 2 more]; SLC7A11 [PMID 8602861, 8661012, 10395894, 10721716, 14770310, 15489334]; SLC7A5 [PMID 8602861, 8661012, 10395894, 10721716, 12634921, 14770309 and 3 more]; SLC7A6 [PMID 8602861, 8661012, 10395894, 10721716, 11546643, 14770309 and 3 more]; SLC7A7 [PMID 8602861, 8661012, 10395894, 10721716, 11546643, 14770310 and 2 more]; SLC7A8 [PMID 200, 8602861, 8661012, 10395894, 10574970, 10721716 and 6 more]; SLC7A9 [PMID 8602861, 8661012, 10395894, 10721716, 10958334, 11546643 and 3 more]; SPTLC1 [PMID 8602861, 8661012, 10395894, 10721716, 15489334]; SPTLC2 [PMID 8602861, 8661012, 10395894, 10721716, 15489334]; SUOX [PMID 7515853, 8602861, 8661012, 10395894, 10721716, 11125020 and 1 more]; TDO2 [PMID 8602861, 8661012, 8666386, 10395894, 10721716, 15489334]; TMEM91 [PMID 8602861, 8661012, 10395894, 10721716, 15489334]; TPH1 [PMID 8602861, 8661012, 10395894, 10721716, 10727395, 12379098 and 1 more]; TPH2 [PMID 8602861, 8661012, 10395894, 10721716, 10727395, 12379098 and 1 more]; TPP1 [PMID 3293467, 4778946, 6746633, 7171621, 8602861, 8661012 and 3 more]; TYR [PMID 5294951, 8602861, 8661012, 10395894, 10721716, 15489334].
HACD2 controls production of L-alanine [PMID 8602861, 8661012, 10395894, 10721716, 15489334]; L-argininium(1+) [PMID 8602861, 8661012, 10395894, 10721716, 15489334]; L-asparagine [PMID 8602861, 8661012, 10395894, 10721716, 15489334]; L-aspartate(1-) [PMID 8602861, 8661012, 10395894, 10721716, 15489334]; L-cysteine [PMID 8602861, 8661012, 10395894, 10721716, 15489334]; L-glutamate(1-) [PMID 8602861, 8661012, 10395894, 10721716, 15489334]; L-glutamine [PMID 8602861, 8661012, 10395894, 10721716, 15489334]; L-histidine [PMID 8602861, 8661012, 10395894, 10721716, 15489334]; L-isoleucine [PMID 8602861, 8661012, 10395894, 10721716, 15489334]; L-leucine [PMID 8602861, 8661012, 10395894, 10721716, 15489334]; L-lysinium(1+) [PMID 8602861, 8661012, 10395894, 10721716, 15489334]; L-methionine [PMID 8602861, 8661012, 10395894, 10721716, 15489334]; L-phenylalanine [PMID 8602861, 8661012, 10395894, 10721716, 15489334]; L-proline [PMID 8602861, 8661012, 10395894, 10721716, 15489334]; L-serine [PMID 8602861, 8661012, 10395894, 10721716, 15489334]; L-threonine [PMID 8602861, 8661012, 10395894, 10721716, 15489334]; L-tryptophan [PMID 8602861, 8661012, 10395894, 10721716, 15489334]; L-tyrosine [PMID 8602861, 8661012, 10395894, 10721716, 15489334]; L-valine [PMID 8602861, 8661012, 10395894, 10721716, 15489334]; glycine [PMID 8602861, 8661012, 10395894, 10721716, 15489334].